Mustard Gas
Gallus gallus, Comparative Toxicogenomics Database, MeSH D009151

Mustard Gas results in decreased expression of protein:
- PRKCG (PMID 15681122)
